A KEGG ortholog group

## Pathways
- Cytokine-cytokine receptor interaction (map04060)
- PI3K-Akt signaling pathway (map04151)
- Necroptosis (map04217)
- Osteoclast differentiation (map04380)
- Toll-like receptor signaling pathway (map04620)
- NOD-like receptor signaling pathway (map04621)
- JAK-STAT signaling pathway (map04630)
- Natural killer cell mediated cytotoxicity (map04650)
- Hepatitis C (map05160)
- Measles (map05162)
- Influenza A (map05164)
- Human papillomavirus infection (map05165)
- Kaposi sarcoma-associated herpesvirus infection (map05167)
- Herpes simplex virus 1 infection (map05168)
- Epstein-Barr virus infection (map05169)
- Coronavirus disease - COVID-19 (map05171)
- Pathways in cancer (map05200)

## Diseases
- Hepatitis B (H00412)
- Disorders of innate immunity (H02525)

## Functional classification
- KEGG Orthology (KO) > Brite Hierarchies > Protein families: signaling and cellular processes > Cytokine receptors
- Cytokine receptors > Interleukin receptor families > IFN receptor family

Name of this ortholog: interferon receptor 2
KEGG ortholog K05131
Symbol: IFNAR2

## Genes in model organisms
- Homo sapiens (human): IFNAR2
- Mus musculus (house mouse): Ifnar2
- Rattus norvegicus (rat): Ifnar2
- Danio rerio (zebrafish): crfb2

## Cross-references
- GO: 0004905

## References
- Novick D et al. The human interferon alpha/beta receptor: characterization and molecular cloning. Cell 77:391-400 (1994) PMID:8181059
